Organism: Homo sapiens

Regulation collected from pathway and interaction resources:
1. AR (Androgen receptor) regulates transcription of [this gene product] [HTRIdb; PMID 20610535]
2. hsa-miR-17-5p targets the mRNA of [this gene product] [miRTarBase; PMID 23285084]
3. hsa-miR-373-3p targets the mRNA of [this gene product] [miRecords; PMID 15685193]

Intercellular roles and location: intracellular, transmembrane

Target: TBC1D2
Identifier: Q9BYX2
Protein name: TBC1 domain family member 2A